A KEGG ortholog group

## Functional classification
- KEGG Orthology (KO) > Brite Hierarchies > Protein families: genetic information processing > Chromosome and associated proteins
- Chromosome and associated proteins > Eukaryotic type > Centrosome formation proteins > Pericentriolar materials (PCM) > Centriolar satellite

The ortholog described above: centrosomal protein CEP72
KEGG ortholog K16532
Symbol: CEP72

## Genes in model organisms
- Homo sapiens (human): CEP72
- Mus musculus (house mouse): Cep72
- Rattus norvegicus (rat): Cep72
- Danio rerio (zebrafish): cep72

## References
- Stowe TR et al. The centriolar satellite proteins Cep72 and Cep290 interact and are required for recruitment of BBS proteins to the cilium. Mol Biol Cell 23:3322-35 (2012) doi:10.1091/mbc.E12-02-0134
- Oshimori N et al. Cep72 regulates the localization of key centrosomal proteins and proper bipolar spindle formation. EMBO J 28:2066-76 (2009) doi:10.1038/emboj.2009.161
